Obesity genetics in mouse and human: back and forth, and back again
Obesity genetics in mouse and human: back and forth, and back again. Fereshteh T. Yazdi, et al. PeerJ. 2015;3:e856. PMC4375971, Figure 1

Leptin secreted from adipose tissue binds to the leptin receptor in the hypothalamus. Leptin binding inhibits the neuropeptide Y/agouti-related protein (NPY/AgRP) production and stimulates pro-opiomelanocortin (POMC) production, which undergoes post-translational modifications to produce peptides such alpha and beta-melanocyte-stimulating hormone (α and βMSH) via the processing of prohormone convertase 1(PC1/3) and carboxypeptidase E (CPE) enzymes. Alpha and βMSH bind to melanocortin 3 and melanocortin 4 receptors (MC3R and MC4R) and induce their activity. Melanocortin 2 receptor accessory protein 2 (MRAP2) can reduce the responsiveness of both MC3R and MC4R to α and βMSH and result in obesity. On the other hand, Single-minded 1 (SIM1) acts as a facilitator of MC4R activity. Increase in the MC3R and MC4R activities result in a decrease in food intake and increase in energy expenditure. MC4R activity also stimulates release of Brain-derived neurotrophic factor (BDNF) which will bind to the neurotrophin receptor (TrkB) and influence food intake and energy expenditure. Aside from activation of the POMC, leptin binding to its receptor also activates the Janus kinase/signal transducer and activator of transcription (JAK/STAT) signaling. This pathway, through the help of Src homology 2 B adapter protein 1 (SH2B1), results in activation of Signal transducer and activator of transcription 3 (STAT3). STAT3 will then migrate to the nucleus with the help of Tubby bipartite transcription factor (TUB) and activate its target genes related to energy homeostasis and mediate in the anorexigenic effects of leptin.

Possible Homo sapiens genes, matched automatically to the figure's text: LEPR, TUB, NPY, AGRP, POMC, SH2B1, CPE, STAT3, MRAP2, SIM1, MC4R, MC3R, BDNF
